DDX19B
Organism: Homo sapiens
Identifier: Q9UMR2
Protein name: ATP-dependent RNA helicase DDX19B

Regulation collected from pathway and interaction resources:
CHEK1 (Serine/threonine-protein kinase Chk1) acts on DDX19B [PhosphoSite, REACH, iPTMnet; PMID 28314779, 33205304]
Signalling regulators without a cited paper, each activates DDX19B: CDK4 [PhosphoNetworks, Wang]; LIMK2 [Wang]
FOXP3 (Forkhead box protein P3) regulates transcription of DDX19B [HTRIdb; PMID 20554955]
Phosphorylation at Ser93 by CHEK1 [PhosphoSite, REACH; PMID 33205304]
Binding partners, no direction known: B3GALT4 [HPRD, SPIKE; PMID 16169070]; CTIF [HINT, HuRI; PMID 33961781]; DCK [HPRD, SPIKE; PMID 16169070]; IKBKG [InnateDB, Lit-BM-17; PMID 20098747]; MIF4GD [HINT, HuRI, IntAct; PMID 23804756, 33961781, 25416956, 31515488, 32296183]; NUP214 [DIP, HINT, HPRD, IntAct, Lit-BM-17; PMID 19208808, 19219046, 10428971]; PRPSAP1 [HPRD, SPIKE; PMID 16169070]; RACK1 [HPRD, SPIKE; PMID 16169070]; RWDD2B [HPRD, SPIKE; PMID 16169070]; SKP1 [HPRD, SPIKE; PMID 16169070]; XPO7 [HPRD, SPIKE; PMID 16169070]

Intercellular roles and location: intracellular